Reaction: 2 sulfite (MNXM726339) + 2 2,5-dihydroxybenzoate (MNXM850) = O2 (MNXM735438) + 2 5-sulfosalicylic acid (MNXM92035)
Not balanced or not checked.
Compounds:
- sulfite (MNXM726339; chebi:17359), O3S, charge -2, SMILES O=S([O-])[O-]
- 2,5-dihydroxybenzoate (MNXM850; chebi:58044), C7H5O4, charge -1, SMILES O=C([O-])C1=C(O)C=CC(O)=C1
- O2 (MNXM735438; chebi:15379), O2, charge 0, SMILES O=O
- 5-sulfosalicylic acid (MNXM92035; chebi:68555), C7H6O6S, charge 0, SMILES O=C(O)C1=C(O)C=CC(S(=O)(=O)O)=C1

The same reaction in each source database:
- ModelSEED: O2 + 4 H+ + 2 5-Sulfosalicylate = 2 Sulfite + 2 Gentisate

Names: R07686

Source identifiers: ModelSEED rxn07500
MetaNetX MNXR135622
